Organism: Escherichia coli O45:K1 (strain S88 / ExPEC)

Sub-pathway: precorrin-2 from uroporphyrinogen III
Step 1 of 1: Siroheme synthase, gene cysG (ECS88_3759), UniProt B7MCY5, EC 2.1.1.107, 1.3.1.76, 4.99.1.4
  uroporphyrinogen III + 2 S-adenosyl-L-methionine = precorrin-2 + 2 S-adenosyl-L-homocysteine + H(+) [RHEA:32459]
  precorrin-2 + NAD(+) = sirohydrochlorin + NADH + 2 H(+) [RHEA:15613]
  siroheme + 2 H(+) = sirohydrochlorin + Fe(2+) [RHEA:24360]
  Evidence for the pathway: by sequence model

Sub-pathway: sirohydrochlorin from precorrin-2
Step 1 of 1: Siroheme synthase, gene cysG (ECS88_3759), UniProt B7MCY5, EC 2.1.1.107, 1.3.1.76, 4.99.1.4
  uroporphyrinogen III + 2 S-adenosyl-L-methionine = precorrin-2 + 2 S-adenosyl-L-homocysteine + H(+) [RHEA:32459]
  precorrin-2 + NAD(+) = sirohydrochlorin + NADH + 2 H(+) [RHEA:15613]
  siroheme + 2 H(+) = sirohydrochlorin + Fe(2+) [RHEA:24360]
  Function: Multifunctional enzyme that catalyzes the SAM-dependent methylations of uroporphyrinogen III at position C-2 and C-7 to form precorrin-2 via precorrin-1. Then it catalyzes the NAD-dependent ring dehydrogenation of precorrin-2 to yield sirohydrochlorin. Finally, it catalyzes the ferrochelation of sirohydrochlorin to yield siroheme.
  Evidence for the pathway: by sequence model

Sub-pathway: siroheme from sirohydrochlorin
Step 1 of 1: Siroheme synthase, gene cysG (ECS88_3759), UniProt B7MCY5, EC 2.1.1.107, 1.3.1.76, 4.99.1.4
  uroporphyrinogen III + 2 S-adenosyl-L-methionine = precorrin-2 + 2 S-adenosyl-L-homocysteine + H(+) [RHEA:32459]
  precorrin-2 + NAD(+) = sirohydrochlorin + NADH + 2 H(+) [RHEA:15613]
  siroheme + 2 H(+) = sirohydrochlorin + Fe(2+) [RHEA:24360]
  Evidence for the pathway: by sequence model

Pathway: siroheme biosynthesis (porphyrin-containing compound metabolism) in Escherichia coli O45:K1 (strain S88 / ExPEC).
